CYP2B6 (Homo sapiens): relations recorded in Comparative Toxicogenomics Database
Gene-to-gene relations here were derived automatically, often by joining two papers through a shared chemical. They need not mean that one gene acts on the other.

CYP2B6 catalyses a step that follows the step catalysed by AKR1C3 [PMID 12464242, 19010312, 19833192, 20036328]; ALPP [PMID 1495895, 12464242, 19833192]; CYP11B2 [PMID 12464242, 12783697, 19833192]; CYP2A6 [PMID 12488541]; CYP2D6 [PMID 29285606]; CYP3A4 [PMID 29698620]; HSD17B3 [PMID 12464242, 17071532, 17158782, 19833192]; HSD3B1 [PMID 12464242, 16054388, 19833192]; SLCO1B1 [PMID 20176623, 23249762, 23537005]; SLCO1B3 [PMID 20176623, 23249762, 23537005]; SLCO2B1 [PMID 20176623, 23249762, 23537005]; SULT1A1 [PMID 29285606, 30120701].
CYP2B6 catalyses a step that precedes the step catalysed by CYP2A6 [PMID 12024803, 12406643, 12464242, 12488541, 16141602, 17035386 and 1 more]; CYP2C8 [PMID 28478157, 31629065]; CYP2C9 [PMID 28478157, 31629065]; CYP2D6 [PMID 28478157, 31629065]; CYP3A4 [PMID 28478157, 31629065]; GSTA2 [PMID 28478157, 31629065]; GSTA4 [PMID 28478157, 31629065]; GSTM2 [PMID 28478157, 31629065]; GSTM4 [PMID 28478157, 31629065]; GSTP1 [PMID 28478157, 31629065]; NQO1 [PMID 29281794, 31629065]; NQO2 [PMID 29281794, 31629065]; UGT1A1 [PMID 9241656, 15155549, 23850985]; UGT1A4 [PMID 12488541, 14570768, 16141602]; UGT1A6 [PMID 9241656, 15155549, 23850985]; UGT1A9 [PMID 9241656, 12488541, 15155549, 16141602, 23850985, 24854283 and 1 more]; UGT2B15 [PMID 9241656, 15155549, 23850985]; UGT2B7 [PMID 9241656, 15155549, 23850985].
CYP2B6 changes the state of ACHE [PMID 17702992, 18423506, 20709133, 22281205]; AHR [PMID 18180859, 25629761, 29681089, 29724254, 30796839, 32376357]; ALB [PMID 15525694, 17188226, 20709133, 22281205, 22521834, 23249762 and 1 more]; AR [PMID 7791873, 9705896, 10448550, 10696776, 11861974, 12676605 and 19 more]; AREG [PMID 22820758, 23159501, 23548138, 29681089]; ATF6 [PMID 19675143, 20554909, 29681089]; BAK1 [PMID 28189646, 29681089]; BCL2L1 [PMID 28189646, 29681089]; BID [PMID 12576300, 16243959, 17265450, 19545618, 19928967, 20138029 and 6 more]; CASP1 [PMID 28814068, 29681089, 30878009, 31313453, 31836503, 33159583 and 2 more]; CASP3 [PMID 16243959, 16946128, 19545618, 19928967, 20554909, 22210228 and 21 more]; CASP9 [PMID 19675143, 26867688, 29681089, 32985769, 34718062]; CAT [PMID 9733665, 32278787]; CCL2 [PMID 10359894, 10919993, 17618502, 20026096, 20801209, 21652769 and 4 more]; CCL3 [PMID 19211157, 23249762]; CCL4 [PMID 19211157, 23249762]; CCL5 [PMID 10359894, 10919993, 29681089, 32487172]; CDKN2A [PMID 29681089, 31551408]; CHRNA7 [PMID 10082212, 12488541]; CRP [PMID 19675143, 29681089]; CSF2 [PMID 10051702, 10645887, 11694458, 17618502, 19211157, 19460412 and 8 more]; CSF3 [PMID 20026096, 29681089]; CXCL1 [PMID 23638009, 25219656, 27377055, 28555929, 29681089, 31822346]; CXCL8 [PMID 10051702, 10359894, 10919993, 15744755, 17450221, 17618502 and 34 more]; CYP1A1 [PMID 18180859, 29681089, 29724254, 32376357].
CYP2B6 changes the state of CYP1A2 [PMID 16243959, 32278787]; DDC [PMID 20709133, 22281205, 35151785]; DNMT1 [PMID 29681089, 31551408]; DNMT3B [PMID 29681089, 31551408]; EP300 [PMID 17395887, 29681089]; EREG [PMID 29681089, 29703138]; ESR1 [PMID 8930550, 9118873, 10492897, 10580743, 11162928, 12206426 and 16 more]; ESR2 [PMID 12495555, 16243959, 17713618, 18824010, 22989670, 23524664 and 2 more]; ESRRA [PMID 23249762, 30796839]; EZH2 [PMID 29681089, 31551408]; FGF2 [PMID 29681089, 31026735]; FOSB [PMID 15294457, 15814102]; FOSL2 [PMID 15294457, 15814102]; GAD1 [PMID 20709133, 22281205, 35151785]; GAD2 [PMID 20709133, 22281205, 35151785]; GPER1 [PMID 23249762, 25629761, 29790728]; HBA1 [PMID 27839851, 32278787]; HBA2 [PMID 27839851, 32278787]; HDC [PMID 20709133, 22281205, 35151785]; HPGDS [PMID 27839851, 32278787]; HSPA1A [PMID 19675143, 29681089]; IFNG [PMID 19159656, 28253935, 29202419, 29681089, 32620109]; IL10 [PMID 17618502, 23638009, 26588473, 29681089, 32620109]; IL12B [PMID 19211157, 23249762]; IL13 [PMID 29681089, 32725971, 36549504].
CYP2B6 changes the state of IL17A [PMID 29681089, 31086988, 35670047]; IL18 [PMID 17630318, 29681089]; IL1A [PMID 21818627, 23962744, 28341207, 29103985, 29681089]; IL1B [PMID 15744755, 17618502, 18406506, 18700232, 20026096, 20801209 and 17 more]; IL24 [PMID 29681089, 29703138]; IL4 [PMID 19159656, 23618096, 29681089]; IL5 [PMID 26588473, 29681089, 32725971]; IL6 [PMID 11216681, 15744755, 17301066, 17450221, 17618502, 17630318 and 43 more]; IL7 [PMID 20026096, 29681089]; INS [PMID 27839851, 35563431]; JUN [PMID 15294457, 15814102]; JUND [PMID 15294457, 15814102]; KDM2A [PMID 29681089, 31551408]; KLK3 [PMID 25682698, 27839851]; LTB4R2 [PMID 11006272, 12675279]; LYZ [PMID 29681089, 31301536]; MMP1 [PMID 19337515, 23249762, 29681089, 29731195, 32142752]; MMP2 [PMID 23249762, 26179980, 27839851, 29559844, 29681089, 32142752]; MMP3 [PMID 23249762, 32142752]; MMP9 [PMID 23249762, 29681089, 29716632, 32142752, 35247514]; MUC5AC [PMID 29681089, 29787794]; NCOA1 [PMID 23179081, 23524664, 31312845]; NCOA3 [PMID 23524664, 31312845]; NFKB1 [PMID 16890772, 29681089]; NOTCH1 [PMID 29681089, 33159583].
CYP2B6 changes the state of NR1I2 [PMID 16054614, 20686338, 21115097, 23179081, 23524664, 27839851 and 1 more]; NR1I3 [PMID 23524664, 31312845]; PARP1 [PMID 16243959, 27187980, 29681089, 30871965, 35303175]; PDGFB [PMID 28189646, 29681089]; PGR [PMID 14579009, 16601080, 20709133, 22281205, 23249762, 23398518 and 5 more]; PPARG [PMID 23249762, 23398518, 25314719]; PTGS2 [PMID 17395887, 29681089]; PTK2 [PMID 12488541, 15064155, 16243959, 16699520, 16946128, 17680010 and 23 more]; RELA [PMID 16890772, 21665565, 29681089]; SERPINA7 [PMID 20804816, 23249762]; SHBG [PMID 23524664, 25349334]; SLC6A2 [PMID 11082428, 15294457]; SULT1E1 [PMID 23249762, 23959441]; TET1 [PMID 29681089, 31551408]; TF [PMID 18930948, 20709133, 22281205]; TGFA [PMID 22820758, 24555532, 29681089]; TGFB1 [PMID 11216681, 15744755, 29681089]; THRA [PMID 23249762, 23402801]; THRB [PMID 16243959, 18584933, 23249762, 23402801, 29409039]; TIMP1 [PMID 29681089, 29716632, 31743964]; TNF [PMID 8886760, 10919993, 15613243, 15744755, 16705808, 17301066 and 28 more]; TOP2A [PMID 16243959, 22218491]; TP53 [PMID 20709133, 22281205, 27589886, 27839851, 35435491]; TSLP [PMID 18049884, 29681089, 31743964]; TTR [PMID 16601080, 18161906, 19033396, 20804816, 23249762, 29283575].
CYP2B6 changes the state of VEGFA [PMID 17630318, 29681089, 29703138, 31026735]; XBP1 [PMID 22210228, 29698620].
CYP2B6 controls consumption of (+)-artemisinin [PMID 12920490]; (R)-(+)-verbenone [PMID 12867494]; 1,1,1-Trichloro-2-(4-hydroxyphenyl)-2-(4-methoxyphenyl)ethane [PMID 9047321, 12167570]; 17alpha-ethynylestradiol [PMID 16485904]; 2,2',4,4'-Tetrabromodiphenyl ether [PMID 23249762, 23537005]; 2,3',4,4',5-Pentachlorobiphenyl [PMID 27208082]; 2,4-dibromophenyl 2,4,6-tribromophenyl ether [PMID 25629761]; 2-nitroanisole [PMID 15144223, 17159769, 21218109]; 3,5-xylenol [PMID 27665777]; 4-(N-nitrosomethylamino)-1-(3-pyridyl)butan-1-one [PMID 12920169, 32672941]; 4-Hydroxy-N-desmethyltamoxifen [PMID 29285606]; 4-[(1E)-1,2-diphenylbut-1-en-1-yl]phenol [PMID 29285606]; 4-hydroxynon-2-enal [PMID 21766881]; 5-Hydroxyflavone [PMID 30964977]; 7,12-dimethyltetraphene [PMID 32159784]; N'-Nitrosonornicotine [PMID 32672941]; N,N-Didesmethyltamoxifen [PMID 29285606]; N,N-diethyl-m-toluamide [PMID 11854147]; N-Desmethyltamoxifen [PMID 29285606]; N-Nitrosodi-n-propylamine [PMID 10910959]; Nicotine [PMID 12488541, 18004205, 30906561]; Nonylphenol [PMID 9817083]; Notopterol [PMID 32198085]; Sudan I [PMID 17159775]; acetochlor [PMID 11133395].
CYP2B6 controls consumption of afimoxifene [PMID 29285606]; amitriptyline [PMID 27320963]; amodiaquine [PMID 31629065]; amphetamine [PMID 29277574]; arachidonic acid [PMID 12675279]; benzphetamine [PMID 12464242, 15769884]; bupropion [PMID 3107223, 3931955, 6406469, 9378846, 10997944, 11454731 and 25 more]; butachlor [PMID 11133395]; carbosulfan [PMID 20307514]; chlorotoluron [PMID 15853388]; chlorpyrifos [PMID 15557345, 15764407, 17079358, 20709133]; chrysophanol [PMID 29698620]; clopidogrel [PMID 19812348]; cyclophosphamide [PMID 12872138, 15769884, 16183265, 16546968, 17502835, 18212249 and 3 more]; dapsone [PMID 19998329]; diazinon [PMID 15557345, 15764407]; dibenz[a,h]anthracene [PMID 8638931]; dimemorfan [PMID 19593786]; domperidone [PMID 15327587]; dronedarone [PMID 29616291]; efavirenz [PMID 15622315, 15769884, 16625385, 17559344]; endosulfan [PMID 16581944, 16855053]; fenproporex [PMID 15294457]; geraniol [PMID 18824010]; halothane [PMID 8637342, 9103523, 11684365].
CYP2B6 controls consumption of helenalin [PMID 34989853]; hexane [PMID 16484137]; ifosfamide [PMID 15875221]; isoimperatorin [PMID 25500267]; lamotrigine [PMID 19961160]; lefetamine [PMID 26276083]; malathion [PMID 15557345]; mefenacet [PMID 15853388]; mephenytoin [PMID 12433797, 12464242]; methiocarb [PMID 27665777]; methoxychlor [PMID 7895613, 9047321, 9733665, 10101147, 12167570, 12433799 and 1 more]; methoxyflurane [PMID 7879937]; metolachlor [PMID 11133395, 15853388, 16277416]; nimesulide [PMID 26524229]; norflurazon [PMID 15853388]; o-anisidine [PMID 15828049]; parathion [PMID 15557345, 17079358]; pendimethalin [PMID 15853388]; phencyclidine [PMID 16782764]; physcion [PMID 29667811]; piclamilast [PMID 12464242]; polychlorobiphenyl [PMID 25839716]; primaquine [PMID 19616568]; profenofos [PMID 23415833]; propofol [PMID 15769884].
CYP2B6 controls consumption of romidepsin [PMID 15635176]; sertraline [PMID 15547048]; tamoxifen [PMID 29285606]; testosterone [PMID 12464242, 19833192]; tetrachloroethene [PMID 11684365]; triflumuron [PMID 31082524]; trifluralin [PMID 15853388]; valproic acid [PMID 16945988].
CYP2B6 controls expression of CYP1A2 [PMID 15272053]; DHCR24 [PMID 22101211]; HBG2.
CYP2B6 controls production of (-)-cotinine [PMID 12488541]; 1,1,1-Trichloro-2-(4-hydroxyphenyl)-2-(4-methoxyphenyl)ethane [PMID 9733665]; 1,4-naphthoquinone [PMID 16243959]; 1-naphthol [PMID 16243959]; 2,2',4,4'-Tetrabromodiphenyl ether [PMID 23249762]; 2,2',4,5'-Tetrabromodiphenyl ether [PMID 23249762]; 2,4-dibromophenyl 2,4,6-tribromophenyl ether [PMID 25629761]; 2-n-Propyl-4-pentenoic acid [PMID 16945988]; 2-naphthol [PMID 16243959]; 2-nitrophenol [PMID 11409192]; 4-(methylsulfinyl)phenol [PMID 27665777]; 4-Hydroxyvalproic acid [PMID 16945988]; 4-bromo-2-chlorophenol [PMID 23415833]; 4-hydroxycyclophosphamide [PMID 12629583, 24819615]; 4-hydroxynon-2-enoic acid [PMID 21766881]; 5-Hydroxyvalproic acid [PMID 16945988]; 5-hydroxydiclofenac [PMID 24246759]; Aloe emodin [PMID 29698620]; DDE [PMID 27839851]; Dechloroethylcyclophosphamide [PMID 15875221]; Hydroxybupropion [PMID 3107223, 3931955, 6406469, 9378846, 10997944, 11454731 and 9 more]; Mitotane [PMID 23524664]; Nicotine imine [PMID 30906561]; amitriptylinoxide [PMID 27320963]; amphetamine [PMID 15294457].
CYP2B6 controls production of citral [PMID 18824010]; imipramine oxide [PMID 27320963]; nornicotine [PMID 30906561]; trans-1,2-dihydronaphthalene-1,2-diol [PMID 16243959].
CYP2B6 has its expression controlled by ESR1 [PMID 22761658, 28673560]; IL1B [PMID 15382119]; NCOA3; NR0B1 [PMID 22896671]; NR1I2 [PMID 12695351, 20361990, 25313206, 28289823]; NR1I3 [PMID 15123723, 18468591, 21768169, 23539296, 25069801, 31312845]; NR3C1 [PMID 12695351]; PPARA [PMID 19710929]; RXRA [PMID 31312845]; SULT2A1 [PMID 17041008]; TGFB1 [PMID 35366062].
CYP2B6 has its state changed by CXCL8 [PMID 25435355, 28238931]; HSPA1A [PMID 25435355, 31730894].
CYP2B6 is affected by (+)-artemisinin [PMID 15761118, 16919048, 18332078, 21778469, 27665777, 27732639]; (-)-anisomycin [PMID 23539296]; (-)-trans-epsilon-viniferin [PMID 12818727]; (E)-roxithromycin [PMID 17164692]; (E,E)-germacrone [PMID 23850985]; 1,1,1-Trichloro-2-(o-chlorophenyl)-2-(p-chlorophenyl)ethane [PMID 10037683, 15548381, 21924250, 26187274, 28927721]; 1,2,5,6,9,10-hexabromocyclododecane [PMID 19746742, 28927721, 36572169]; 1,2-dihydrostilbene [PMID 28927721]; 1,3-Diphenylpropane [PMID 28927721]; 1,8-cineole [PMID 18611395]; 1-Hydroxypyrene [PMID 28927721]; 17alpha-ethynylestradiol [PMID 11805216, 12948398, 16485904, 28927721]; 17beta-estradiol [PMID 11075820, 12948398, 20079471, 21768169, 22837389, 28927721]; 17beta-hydroxy-5alpha-androstan-3-one [PMID 28927721]; 2,2',4,4',5,5'-hexachlorobiphenyl [PMID 19746742, 26231822, 30203046]; 2,2',4,4'-Tetrabromodiphenyl ether [PMID 24218150, 31173147]; 2,2',5,5'-tetrachlorobiphenyl [PMID 26231822]; 2,2'-Dihydroxy-4-methoxybenzophenone [PMID 28927721]; 2,2-(2-Chlorophenyl-4'-chlorophenyl)-1,1-dichloroethene [PMID 28927721]; 2,3',5-trichlorobiphenyl [PMID 26231822]; 2,3,4,5-Tetrachloro-4'-biphenylol [PMID 26231822]; 2,3,4,5-tetrachlorobiphenyl [PMID 26231822]; 2,3,5,6-tetrachlorobiphenyl [PMID 26231822]; 2,3,7,8-tetrachlorodibenzodioxine [PMID 20106945, 23669205]; 2,4'-dichlorobiphenyl [PMID 26231822].
CYP2B6 is affected by 2,4,6-Trichloro-4'-biphenylol [PMID 26231822]; 2,4-Dihydroxybenzophenone [PMID 28927721]; 2,5-dichlorobiphenyl [PMID 26231822]; 2,6-di-tert-butyl-4-methylphenol [PMID 18570159]; 2,8-bis-Trifluoromethyl-4-quinoline carboxylic acid [PMID 25313206]; 2-Hydroxy-2',3',4',5,5'-pentachlorobiphenyl [PMID 26231822]; 2-Naphthalenethiol [PMID 36356836]; 2-chlorobiphenyl [PMID 26231822]; 2-tert-Butylphenol [PMID 28927721]; 3,3',4,4',5-pentachlorobiphenyl [PMID 19692669]; 3,3',5,5'-tetrabromobisphenol A [PMID 28927721]; 3,6-diamino-10-methylacridinium chloride [PMID 30818834]; 3,6-diaminoacridine [PMID 30818834]; 3-chlorobiphenyl [PMID 26231822]; 4,5,6,7-tetrachloro-2-benzofuran-1(3H)-one [PMID 28927721]; 4-Aminophenyl ether [PMID 36356836]; 4-ethylphenol [PMID 20869355]; 4-nonylphenol [PMID 17483497, 21227907, 21315811, 28927721]; 4-octylphenol [PMID 28927721]; 4-tert-Butylphenyl Salicylate [PMID 28927721]; 4-tert-butylphenol [PMID 28927721]; 4-tert-octylphenol [PMID 26231822, 28927721]; 5,6,7,8-tetrahydro-2-naphthol [PMID 28927721]; 5-methoxy-N,N-diisopropyltryptamine [PMID 26599973]; 5-methyltryptamine [PMID 26599973].
CYP2B6 is affected by 5alpha-pregnane-3,20-dione [PMID 28927721]; 6beta-hydroxytestosterone [PMID 24218150]; 9-cis-retinoic acid [PMID 31312845]; AB-Fubinaca [PMID 33050066]; Aroclor 1254 [PMID 17851650]; Avasimibe [PMID 15333513]; Benzyl parahydroxybenzoate [PMID 28927721]; Bisphenol B [PMID 28927721, 30582956]; Bromophos-ethyl [PMID 28927721]; Butamifos [PMID 28927721]; Butylbenzyl phthalate [PMID 27551952, 28927721]; CGP 52608 [PMID 28238834]; Camphor [PMID 18611395]; Chlomethoxyfen [PMID 28927721]; DDD [PMID 20686338, 28927721]; DDE [PMID 19746742, 20686338, 28927721]; DDT [PMID 15548381, 19746742, 20686338, 28927721]; Di-n-hexyl phthalate [PMID 28927721]; Diallyl sulfide [PMID 17353348]; Dichlofenthion [PMID 28927721]; Dicyclohexyl phthalate [PMID 28927721]; Dimethametryn [PMID 28927721]; EPN [PMID 28927721]; GW 3965 [PMID 23732298]; GW 4064 [PMID 30611723].
CYP2B6 is affected by GW 7647 [PMID 30611723, 31676336]; Ginkgolide A [PMID 19034627]; Heptachlor epoxide [PMID 28927721]; Isobutylparaben [PMID 28927721]; Isradipine [PMID 27732883]; MC-4379 [PMID 28927721]; Meclizine [PMID 15272053, 21778469]; Methyl 2-benzoylbenzoate [PMID 28927721]; Mitotane [PMID 28927721, 31312845]; N,N-diethyl-m-toluamide [PMID 19326769, 27091632, 36356836]; N,N-diisopropyltryptamine [PMID 26599973]; N-benzyloxycarbonyl-L-leucyl-L-leucyl-L-leucinal [PMID 24224465]; NADP [PMID 11805216, 16485904, 25500267]; Notopterol [PMID 32198085]; O-methyleugenol [PMID 32234424]; Octachlorostyrene [PMID 28927721]; Omeprazole [PMID 17954527, 19118567, 22524704]; Oxadiazon [PMID 28927721]; PCB138 [PMID 19746742, 26231822]; Padimate O [PMID 28927721]; Pargyline [PMID 25656918]; Phenelzine [PMID 25656918]; Phenoxybenzamine [PMID 31312845]; Phosphorus [PMID 17715259]; Piperophos [PMID 28927721].
CYP2B6 is affected by Resveratrol [PMID 21821919]; Rosiglitazone [PMID 12642470, 24534255]; Selegiline [PMID 25656918]; Shikonin [PMID 28941798]; Tetrachlorobisphenol A [PMID 28927721]; Thiobencarb [PMID 28927721]; Thiotepa [PMID 15769884, 16945988, 18611395, 19616568, 23777987]; U0126 [PMID 24819614]; acenaphthene [PMID 28927721]; acetic acid [2-[[(5-nitro-2-thiazolyl)amino]-oxomethyl]phenyl] ester [PMID 30247703]; aclonifen [PMID 28927721]; aflatoxin B1 [PMID 20106945, 21994236, 27153756]; alachlor [PMID 28927721]; aldrin [PMID 15548381, 28927721]; allyl isothiocyanate [PMID 25069801]; alpha-methyltryptamine [PMID 26599973]; aminoguanidine [PMID 18206661]; amlodipine [PMID 10805063]; anthracene [PMID 28927721]; artemether [PMID 31312845]; atazanavir sulfate [PMID 32152650]; atorvastatin [PMID 15802384]; atrazine [PMID 22310298, 22515965]; azobenzene [PMID 28927721]; azoxystrobin [PMID 29294346].
CYP2B6 is affected by baicalein [PMID 25625231]; barnidipine [PMID 10805063]; benfuracarb [PMID 22310298, 28927721]; benidipine [PMID 27732883]; benzo[a]pyrene [PMID 15735009, 17690111, 20106945, 25435355, 27901495, 32234424 and 1 more]; benzo[a]pyrene diol epoxide I [PMID 19150397]; benzophenone [PMID 28927721]; berberine [PMID 30818834]; bergomottin [PMID 15769884, 21924250]; beta-naphthoflavone [PMID 19118567, 19497361, 22258563]; bexarotene [PMID 31312845]; bilirubin IXalpha [PMID 15382119]; biphenyl [PMID 28927721]; biphenyl-2-ol [PMID 28927721]; biphenyl-4-ol [PMID 28927721]; bis(2-ethylhexyl) phthalate [PMID 23899473, 24224465, 27551952, 31163220]; bisphenol A [PMID 24793377, 26196221, 28927721, 30582956]; bortezomib [PMID 30818834]; bosentan [PMID 18332078, 29761207]; bupirimate [PMID 21924250]; buprofezin [PMID 28927721]; butyric acid [PMID 30439556]; calciol [PMID 11991950]; camptothecin [PMID 29356861]; cannabidiol [PMID 24667653].
CYP2B6 is affected by carbamazepine [PMID 14977870, 17041008, 17112801]; carbaryl [PMID 22310298]; carbendazim [PMID 22310298]; carbofuran [PMID 22310298]; carbosulfan [PMID 22310298]; cerivastatin [PMID 15802384, 21778469]; chenodeoxycholic acid [PMID 32152650, 33819548]; chlordecone [PMID 15548381]; chlorfluazuron [PMID 22310298]; chlormidazole [PMID 30818834]; chlornitrofen [PMID 28927721]; chlorpromazine [PMID 10037683]; chlorpyrifos [PMID 11854147, 15548381, 16190164, 16757081, 19326769, 20183062 and 4 more]; chlorpyrifos-methyl [PMID 28927721]; chrysin [PMID 25625231]; cimetidine [PMID 22733800]; citral [PMID 18611395]; clemizole [PMID 31312845]; clofibrate [PMID 28927721]; clopidogrel [PMID 31312845]; clorgyline [PMID 25656918]; clothianidin [PMID 32201337]; clotrimazole [PMID 12571232, 12695351, 14977870, 16919048, 18973326, 21315811 and 6 more]; copper(II) sulfate [PMID 19549813]; corticosterone [PMID 35301062].
CYP2B6 is affected by crotamiton [PMID 28927721]; cyclobutanes [PMID 28927721]; cyclophosphamide [PMID 12872138, 16322899]; cyclosporin A [PMID 20106945, 32152650, 34681664]; cyhalothrin [PMID 22310298, 22634058]; cylindrospermopsin [PMID 30905859]; cypermethrin [PMID 15548381, 22310298]; cyproconazole [PMID 28058446, 29294346, 29995386, 33150952]; deltamethrin [PMID 19326768, 22310298, 22634058]; deoxycholic acid [PMID 27871908, 32152650, 33819548]; dexamethasone [PMID 12695351, 15548381, 15802389, 19118567, 23899473]; diarylheptanoid [PMID 23850985]; diazinon [PMID 28927721]; dibenz[a,h]anthracene [PMID 17690111]; dibutyl phthalate [PMID 15901914, 21227907, 28927721]; dicofol [PMID 28927721]; dieldrin [PMID 15548381, 28927721]; dienestrol [PMID 28927721]; diethyl phthalate [PMID 21227907, 28927721]; diethylstilbestrol [PMID 21924250, 26187274, 28927721]; difenoconazole [PMID 33575850]; diisobutyl phthalate [PMID 21227907]; diisononyl phthalate [PMID 27551952]; dimethyl sulfoxide [PMID 30262279, 31096615, 35366062]; dipentyl phthalate [PMID 28927721].
CYP2B6 is affected by diphenyl ether [PMID 28927721]; dipropyl phthalate [PMID 28927721]; diuron [PMID 22310298]; doxorubicin [PMID 16322899]; drometrizole [PMID 28927721]; edifenphos [PMID 28927721]; efavirenz [PMID 12598790, 26599973]; ellagic acid [PMID 21821919]; endosulfan [PMID 15548381, 17936932, 20361990, 22515965, 24832206, 26159488 and 2 more]; endrin [PMID 15548381, 28927721]; enilconazole [PMID 32201337]; enzacamene [PMID 28927721]; epoxiconazole [PMID 29294346]; erlotinib hydrochloride [PMID 30364229]; estrone [PMID 11075820, 12948398, 28927721]; ethanol [PMID 35301062]; ethion [PMID 28927721]; etofenprox [PMID 28927721]; etoposide [PMID 30818834]; farnesol [PMID 30611723]; felodipine [PMID 27732883]; fenitrothion [PMID 20183062, 22310298, 22634058]; fenoxycarb [PMID 28927721]; fenvalerate [PMID 15548381, 22310298, 22634058]; fipronil [PMID 17084830, 27091632].
CYP2B6 is affected by flavanone [PMID 28927721]; flavone [PMID 28927721]; fluazifop-butyl [PMID 28927721]; fludioxonil [PMID 33575850]; fluoranthene [PMID 28927721, 33249052]; fluorene [PMID 28927721]; fluvastatin [PMID 15802384]; fluxapyroxad [PMID 29294346]; furathiocarb [PMID 22310298]; galangin [PMID 25625231]; geraniol [PMID 18611395]; ginkgolide B [PMID 19034627]; glycochenodeoxycholic acid [PMID 32152650, 33819548]; glycocholic acid [PMID 32152650, 33819548]; glycodeoxycholic acid [PMID 32152650, 33819548]; heptachlor [PMID 28927721]; herbicide [PMID 20143881]; hexachlorobenzene [PMID 28927721]; hexachlorocyclohexane [PMID 15548381, 20035023, 28927721]; hexestrol [PMID 28927721]; hyperforin [PMID 24259679]; imidazoles [PMID 21778469]; indole-3-methanol [PMID 28927721]; iprobenfos [PMID 28927721]; isofenphos [PMID 28927721].
CYP2B6 is affected by isoimperatorin [PMID 25500267]; isoproturon [PMID 22310298]; isoxazoles [PMID 21924250, 26187274]; kaempferol [PMID 19034627]; ketoconazole [PMID 14709627, 16608920, 16819505, 17438109, 20869355]; lactacystin [PMID 24224465]; leflunomide [PMID 30364229]; leptophos [PMID 28927721]; loperamide [PMID 20869355]; malathion [PMID 22310298, 24333466, 28927721, 30203046]; mancozeb [PMID 31096615]; mephenytoin [PMID 9241656, 25500267]; metazachlor [PMID 31465819]; methoxychlor [PMID 9241656, 10037683, 11353743, 15548381, 18973326, 21924250 and 3 more]; methylisothiazolinone [PMID 31629900]; metyrapone [PMID 16919048]; mifepristone; molinate [PMID 28927721]; mono(2-ethylhexyl) phthalate [PMID 27551952]; monobenzyl phthalate [PMID 27551952]; monocrotophos [PMID 22733800]; moricizine [PMID 18332078]; nefazodone [PMID 32152650]; nevirapine; nitrofen [PMID 28927721].
CYP2B6 is affected by ochratoxin A [PMID 21834667, 26505656]; octamethylcyclotetrasiloxane [PMID 28927721]; octinoxate [PMID 28927721]; oleic acid [PMID 24534255, 30611723]; oltipraz [PMID 19833192]; orphenadrine [PMID 9241656, 12464242, 15306208]; oxybenzone [PMID 28927721]; p-tert-Amylphenol [PMID 28927721]; paracetamol [PMID 29067470, 33819548]; paraquat [PMID 34681664]; parathion [PMID 20573718, 26196221, 28927721]; paricalcitol [PMID 17715259]; paroxetine [PMID 21915887]; pazopanib [PMID 29356861]; pencycuron [PMID 28927721]; pendimethalin [PMID 28927721]; pentachlorophenol [PMID 15548381]; perflubutane [PMID 23567314]; perfluorobutanesulfonic acid [PMID 35337807]; perfluorodecanoic acid [PMID 23567314, 35337807]; perfluoroheptanoic acid [PMID 23567314, 35337807]; perfluorohexanesulfonic acid [PMID 23567314, 35337807]; perfluorohexanoic acid [PMID 23567314, 35337807]; perfluorononanoic acid [PMID 23567314]; perfluorooctane-1-sulfonic acid [PMID 21723365, 21964418, 23567314, 27153767, 32588087, 35337807].
CYP2B6 is affected by perfluorooctanoic acid [PMID 17681415, 23567314, 27153767, 27832320, 31676336, 35337807 and 1 more]; perillyl aldehyde [PMID 18611395]; permethrin [PMID 19326768, 21924250, 26187274, 28927721, 31312845]; phenanthrene [PMID 28927721, 31181217]; phencyclidine [PMID 16782764]; phenobarbital [PMID 10037683, 12488541, 12571232, 12695351, 14742670, 14977870 and 60 more]; phenthoate [PMID 22310298, 28927721]; phenytoin [PMID 12571232, 12695351, 14977870, 15123723, 15849716, 17954527 and 5 more]; phosalone [PMID 20143881]; pimecrolimus [PMID 29356861]; pioglitazone [PMID 12642470]; pirinixic acid [PMID 17962186, 19710929, 27551952]; prochloraz [PMID 28058446, 33150952]; profenofos [PMID 22310298]; progesterone [PMID 21768169, 22837389]; propiconazole [PMID 30203046, 30293151, 33575850, 36291160]; propylparaben [PMID 28927721]; prothiofos [PMID 28927721]; pterostilbene [PMID 30394306]; pyrene [PMID 26160115, 28927721, 33249052]; pyrethrins [PMID 18022748]; pyriproxyfen [PMID 28927721]; quercetin [PMID 19034627]; reserpine; resmethrin [PMID 28927721].
CYP2B6 is affected by rifampicin [PMID 12040753, 12571232, 12695351, 14709624, 14977870, 15548381 and 31 more]; ritonavir [PMID 14977870, 26626330]; sedaxane [PMID 29244179]; senecionine [PMID 26100227]; sertraline [PMID 26599973]; sibutramine [PMID 23777987]; simvastatin [PMID 15802384]; sirolimus [PMID 25929522]; sodium arsenite [PMID 28589171, 29301061]; steviol [PMID 28887089]; sulconazole [PMID 31312845]; sulfinpyrazone [PMID 14977870]; sulfluramid [PMID 35337807]; tamoxifen [PMID 19812351, 29285606]; tartrazine [PMID 33819548]; tebuconazole [PMID 30458266, 33575850, 36291160]; tebufenozide [PMID 22310298]; teriflunomide [PMID 30364229]; thalidomide [PMID 24460184, 28496040]; thiabendazole [PMID 18570159]; thiacloprid [PMID 32201337]; ticlopidine [PMID 16855053, 19328226, 23850985, 33253783]; tienilic acid [PMID 21915887]; tolclofos-methyl [PMID 28927721]; tranylcypromine [PMID 23850985, 28119166].
CYP2B6 is affected by triazoles [PMID 21778469]; triclocarban [PMID 22761658]; triclosan [PMID 28536195, 29849464, 33819548, 34681664]; trifloxystrobin [PMID 30818834]; trifluralin [PMID 28927721]; trifluridine [PMID 30818834]; triphenyl phosphate [PMID 26187274]; triphenylmethane [PMID 28927721]; troglitazone [PMID 10752642, 12642470, 17954527, 24534255, 27551952, 28973697]; tryptamines [PMID 26599973]; valproic acid [PMID 29154799, 29501571]; vatalanib [PMID 31312845]; vinclozolin [PMID 28927721]; zearalenone [PMID 28927721].
CYP2B6 is in a complex with ESR1; NCOA3; NCOA6; RORA.